ST3GAL4
Type: protein
Organism: Homo sapiens
Identifier: Q11206
Protein name: CMP-N-acetylneuraminate-beta-galactosamide-alpha-2,3-sialyltransferase 4

Curated causal relations that act on it:
- MYC (Myc proto-oncogene protein) increases the expression of ST3GAL4 by transcriptional regulation (indirect).
  Evidence (PMID 22547830; Homo sapiens): We provide evidence that ST3GAL1/3/4 and FUT3 are transcriptionally up-regulated by c-Myc with probable involvement of Ser62 phosphorylation, and that FUT2 is transcriptionally down-regulated through the attenuation of CDX2.